baeocystin + S-adenosyl-L-methionine = psilocybin + S-adenosyl-L-homocysteine + H(+)
Rhea reaction RHEA:55576

Left side:
- baeocystin [baeocystin(1−)]: CHEBI:139071; formula C11H14N2O4P, charge -1; SMILES C[NH2+]CCc1c[nH]c2cccc(OP(=O)([O-])[O-])c12
- S-adenosyl-L-methionine [S-adenosyl-L-methionine zwitterion]: CHEBI:59789; formula C15H23N6O5S, charge 1; SMILES C[S+](CC[C@H]([NH3+])C(=O)[O-])C[C@H]1O[C@@H](n2cnc3c(N)ncnc32)[C@H](O)[C@@H]1O
Right side:
- psilocybin [psilocybin(1−)]: CHEBI:139072; formula C12H16N2O4P, charge -1; SMILES C[NH+](C)CCc1c[nH]c2cccc(OP(=O)([O-])[O-])c12
- S-adenosyl-L-homocysteine [S-adenosyl-L-homocysteine zwitterion]: CHEBI:57856; formula C14H20N6O5S, charge 0; SMILES Nc1ncnc2c1ncn2[C@@H]1O[C@H](CSCC[C@H]([NH3+])C(=O)[O-])[C@@H](O)[C@H]1O
- H(+) [hydron]: CHEBI:15378; formula H, charge 1; SMILES [H+]
Reaction SMILES (left to right): C[NH2+]CCC1=CNC2=C1C(OP(=O)([O-])[O-])=CC=C2.C[S+](CC[C@H]([NH3+])C(=O)[O-])C[C@H]1O[C@@H](N2C=NC3=C2N=CN=C3N)[C@H](O)[C@@H]1O>>C[NH+](C)CCC1=CNC2=C1/C(OP(=O)([O-])[O-])=C\C=C/2.NC1=NC=NC2=C1N=CN2[C@@H]1O[C@H](CSCC[C@H]([NH3+])C(=O)[O-])[C@@H](O)[C@H]1O.[H+]
Status: approved, chemically balanced.
Cross-references: MetaCyc RXN-19092; KEGG R11936
Comment: RHEA:55576 part of RHEA:55568

Enzymes curated in Swiss-Prot (2 proteins, 2 organisms):
- Psilocybe cubensis (Psychedelic mushroom) (Stropharia cubensis): psiM, Psilocybin synthase (P0DPA9; physiological direction left-to-right; experimental; PMID:28763571, PMID:31150155, PMID:38548735, PMID:39413044)
- Psilocybe cyanescens: psiM, Psilocybin synthase (A0A286LEZ7; physiological direction left-to-right; by similarity)

Literature: PMID:28763571, PMID:39413044, PMID:31150155
